Hypothesis 1: At5g37530 (plant homolog of the bacterial CsdL/YgdL protein family) is an additional subunit of plant Cysteine desulfurase (CDS) - see details below and under "Illustrations" Tab (in 2 separate slides). Hypothesis 2: this CDS type is involved in some type of tRNA//sRNA S-modification. These predictions are based on the following observations:

1. At5g37530 belongs to COG1179, which shares similarity with ubiquitin activating enzyme E1 and members of the bacterial ThiF/MoeB/HesA family.

2. COG1179 members occur in about a quarter of analyzed bacterial genomes (in ~220 out of 860, assigned with variant code [1]). This gene family is represented in Firmicutes and Gammaproteobacteria (the fact that homologs are present in well studied organisms can facilitate it's analysis). In eukaryotes - only in fungi and plants, do NOT occur in animals (in agreement with differences in sulfur metabolism)

3. In nearly all prokaryotic genomes where they occur, the At5g37530 homologs co-localize with Cysteine desulfurase of specific type: CsdA-CsdE (EC 2.8.1.7) and with yet "unclassified" CDS, but NOT with other types of Cysteine desulfurase: IscS, nifS or SufS. The CsdA-CsdE desulfurase is believed to be “simple”: only 2 proteins are known to be involved, while other types of CDSs are associated wit additional proteins required for function (see nif, isc, suf gene clusters). Can it be that COG1179 proteins are in fact subunits (or facilitators) of CsdA-CsdE type desulfurase?

4. Other common neighbors of COG1179-encoding genes in prokaryotic genomes (especially in Firmicuts) are various tRNA synthetases, D-tyrosyl-tRNA(Tyr) deacylase, as well as small non-coding RNAs: 6S smRNA and tRNA-Met, which might indicate potential involvement of this type of CDS (and COG1179) in some type of tRNA//sRNA S-modification

5. Expression profile of At5g37530 in Arabidopsis is compatible with it being a household gene: expression at constant (low) level in all types of tissues and under all conditions tested.

6. Cellular localization unknown

7. Since At5g37530 and it’s bacterial homologs share homology with ubiquitin-activating enzyme E1, we can speculate that this protein family forms a similar persulfidic sulfur relay (based on Kessler, 2006) for an unknown acceptor (ultimately involved in tRNA//sRNA S-modification??). If this hypothesis was true, it would be interesting to look for COG1179's counterpart – possibly a ThiS/MoaD/CysO family protein with the C-terminal Gly-Gly sequence (see potential leads based on yeast protein-protein interaction data under "Illustrations" Tab of this SS).

References:

Loiseau L, Ollagnier-de Choudens S, Lascoux D, Forest E, Fontecave M, Barras F. Analysis of the heteromeric CsdA-CsdE cysteine desulfurase, assisting Fe-S cluster biogenesis in Escherichia coli.
J Biol Chem. 2005 Jul 22;280(29):26760-9. PMID: 20054882

Kessler D. Enzymatic activation of sulfur for incorporation into biomolecules in prokaryotes. FEMS Microbiol Rev. 2006 Nov;30(6):825-40. Review. PMID: 17064282

These are the curators' notes on the SEED subsystem At5g37530 (CsdL protein family).